Pathway figure: Molecular and Cellular Crosstalk between Bone and Brain: Accessing Bidirectional Neural and Musculoskeletal Signaling during Aging and Disease
Paper: Molecular and Cellular Crosstalk between Bone and Brain: Accessing Bidirectional Neural and Musculoskeletal Signaling during Aging and Disease. Charles A. Schurman, et al. J Bone Metab. 2023 Feb;30(1):1-29. PMC10036181, F4
Automatic matches of the figure's words to Homo sapiens gene names (unchecked): LCN2, DKK1, SOST, FGF23

Caption: Bidirectional molecular communication between bone and the brain. The bone-brain axis involves bidirectional communication between the brain and bone that utilizes several classes of signaling factors. Neural tissues produced several neurokines, including neurotransmitters, neuropeptides, and neurohormones that signal down from the brain to bone cells. Several bone-derived osteokines also signal “upward” from the periphery to the brain through the circulation and bypass the blood brain barrier in homeostasis and disease to affect neural cell behavior and systemic metabolism. NE, norepinephrine; CgRP, calcitonin gene-related peptide; SP, substance P; SEMA3A, semaphorin 3A; FSH, follicle-stimulating hormone; TSH, thyroid stimulating hormone; ACTH, adrenocorticotropic hormone; GH, growth hormone; AVP/ADH, arginine vasopressin/antidiuretic hormone; OT, oxytocin; NPY, neuropeptide Y; AgRP, agouti-related peptide; CART, cocaine- and amphetamine-regulated transcript; VIP, vasoactive intestinal peptide; OCN, osteocalcin; LCN2, lipocalin2; SOST, sclerostin; DKK1, dickkopf Wnt signaling pathway inhibitor 1; FGF23, fibroblast growth factor 23; OPN, osteopontin; RANKL, receptor activator of nuclear factor-κB ligand; BMP, bone morphogenetic protein; IGF-1, insulin-like growth factor 1.
